MNXR116267: reaction in the MetaNetX namespace

Reaction: [1-(2-amino-7-methyl-4-oxo-7,8-dihydro-3H-pteridin-6-yl)]ethyl-4-(beta-D-ribofuranosyl)aminobenzene 5'-phosphate (MNXM1100527) + a reduced two electron carrier (MNXM36) = [1-(2-amino-7-methyl-4-oxo-7,8-dihydro-3H-pteridin-6-yl)]ethyl-(4-aminophenyl)-1-deoxy-D-ribitol 5'-phosphate (MNXM1101203) + Acceptor (MNXM8975)
Not balanced or not checked.
Compounds:
- [1-(2-amino-7-methyl-4-oxo-7,8-dihydro-3H-pteridin-6-yl)]ethyl-4-(beta-D-ribofuranosyl)aminobenzene 5'-phosphate (MNXM1100527; metacycM:CPD-16955), C20H25N6O8P, charge -2, SMILES C[C@@H]1NC2=C(N=C1[C@@H](C)NC1=CC=C([C@@H]3O[C@H](COP(=O)([O-])[O-])[C@@H](O)[C@H]3O)C=C1)C(=O)NC(N)=N2
- a reduced two electron carrier (MNXM36; metacycM:Donor-H2), H4*, charge 0, SMILES [H][*]([H])([H])[H]
- [1-(2-amino-7-methyl-4-oxo-7,8-dihydro-3H-pteridin-6-yl)]ethyl-(4-aminophenyl)-1-deoxy-D-ribitol 5'-phosphate (MNXM1101203; metacycM:CPD-10767), C20H27N6O8P, charge -2, SMILES C[C@@H]1NC2=C(N=C1[C@@H](C)NC1=CC=C(C[C@H](O)[C@H](O)[C@H](O)COP(=O)([O-])[O-])C=C1)C(=O)NC(N)=N2
- Acceptor (MNXM8975; keggC:C00028)

The same reaction in each source database:
- MetaCyc RXN-10010: [1-(2-amino-7-methyl-4-oxo-7,8-dihydro-3H-pteridin-6-yl)]ethyl-4-(beta-D-ribofuranosyl)aminobenzene 5'-phosphate + a reduced two electron carrier => [1-(2-amino-7-methyl-4-oxo-7,8-dihydro-3H-pteridin-6-yl)]ethyl-(4-aminophenyl)-1-deoxy-D-ribitol 5'-phosphate + an oxidized electron carrier
- ModelSEED rxn45700: Donor-H2 + [1-(2-amino-7-methyl-4-oxo-7,8-dihydro-3H-pteridin-6-yl)]ethyl-4-(beta-D-ribofuranosyl)aminobenzene 5'-phosphate = Acceptor + 7,8-H2pterin-6-ylmethyl-l-(4-aminophenyl)-1-deoxy-D-ribitol 5'-phosphate
